PCDHAC1: pathway-derived functional interactions
Reactome functional interaction network. Organism: Homo sapiens.

- PCDHAC1 is acted on by [catalysis, same complex, shared input] CTNNB1.
- PCDHAC1 is functionally linked, without direction, to [same complex, shared input] ACTA1, ACTA2, ACTB, ACTBL2, ACTC1, ACTG1, ACTG2, CTNNA2.
- PCDHAC1 is functionally linked, without direction, to [same complex] CTNNA1, CTNNA3, CTNNAL1.
- PCDHAC1 is functionally linked, without direction, to [shared input] CDH1, CDH10, CDH11, CDH12, CDH13, CDH15, CDH16, CDH17, CDH18, CDH19, CDH20, CDH22, CDH23, CDH24, CDH3, CDH4, CDH5, CDH6, CDH7, CDH8, CDH9, CDHR1, CDHR2, CELSR1, CELSR2, CELSR3, DCHS1, FAT1, FAT2, PCDH1, PCDH10, PCDH11X, PCDH11Y, PCDH12, PCDH15, PCDH20, PCDH7, PCDH8, PCDH9, PCDHA1, PCDHA10, PCDHA11, PCDHA12, PCDHA13, PCDHA2, PCDHA3, PCDHA4, PCDHA5, PCDHA6, PCDHA7, PCDHA8, PCDHA9, PCDHAC2, PCDHB1, PCDHB10, PCDHB11, PCDHB12, PCDHB13, PCDHB14, PCDHB15, PCDHB16, PCDHB2, PCDHB3, PCDHB4, PCDHB5, PCDHB6, PCDHB7, PCDHB8, PCDHGA1, PCDHGA10, PCDHGA11, PCDHGA12, PCDHGA2, PCDHGA3, PCDHGA5, PCDHGA6, PCDHGA7, PCDHGA8, PCDHGB1, PCDHGB2, PCDHGB4, PCDHGB6, PCDHGB7, PCDHGC3, PCDHGC4, PCDHGC5.